Curated chemical-gene interactions, Comparative Toxicogenomics Database
Organism: Mus musculus

Interactions in context:
- the compound inhibits the reaction [Zymosan results in increased activity of NOS2 protein] (PMID 12604694)
- the compound inhibits the reaction [Zymosan results in increased activity of PTGS2 protein] (PMID 12604694)
- the compound inhibits the reaction [Tetradecanoylphorbol Acetate results in increased expression of TNF protein] (PMID 12604694)

Compound: bolinaquinone (MeSH C500927)
